uracil degradation III (MetaCyc pathway; reactions matched in BKMS-react)

1. 3-hydroxypropanoate + NADP+ = malonate semialdehyde + NADPH + H+
   enzyme: malonyl-CoA reductase (malonate semialdehyde-forming) (EC 1.2.1.75);  (EC 1.1.1); alcohol dehydrogenase (NADP+) (EC 1.1.1.2) [Homo sapiens AKR1A1, AKR7A3; Mus musculus Akr1a1; Saccharomyces cerevisiae S288C ADH6, ADH7, YPR1; Escherichia coli K-12 ahr, dkgA, dkgB, gpr, yahK, yeaE, yqhD]; serine 3-dehydrogenase (NADP+) (EC 1.1.1.276) [Escherichia coli K-12 ydfG]; 3-hydroxypropionate dehydrogenase (NADP+) (EC 1.1.1.298) [Escherichia coli K-12 rutE, ydfG]
   note: natural substrates
   ids: KEGG R09289; MetaCyc RXN-8974; SABIO-RK 12224; BRENDA BR49111
2. Uracil + Reduced FMN + Oxygen + NADH <=> Ureidoacrylate + H2O + FMN + NAD+ + H+
   enzyme: pyrimidine oxygenase (EC 1.14.99.46) [Escherichia coli K-12 rutA]
   note: natural substrates
   ids: MetaCyc RXN0-6444; BRENDA BR50028
3. Ureidoacrylate + H2O <=> Aminoacrylate + Carbamate
   enzyme: ureidoacrylate amidohydrolase (EC 3.5.1.110) [Escherichia coli K-12 rutB]; no enzyme assigned
   note: The enzyme also shows activity towards ureidoacrylate. Part of the Rut pyrimidine catabolic pathway.; natural substrates
   ids: MetaCyc RXN0-6460; BRENDA BR50061
4. Aminoacrylate + H2O <=> 3-Oxopropanoate + Ammonia
   enzyme: no enzyme assigned;  (EC 3.5.1)
   note: natural substrates
   ids: MetaCyc RXN0-6452
5. carbamate + H+ = NH3 + CO2
   enzyme: cyanase (EC 4.2.1.104) [Escherichia coli K-12 cynS; Arabidopsis thaliana CYN]; ureidoacrylate amidohydrolase (EC 3.5.1.110) [Escherichia coli K-12 rutB];  (EC SPONTANEOUS)
   note: spontaneous   the second step of two-step reaction (see R12625, R09980+R07316 / R12623, R12624+R07316 / R10079, R03546+R07316); natural substrates
   ids: KEGG R07316; MetaCyc RXN0-5222; BRENDA BR48802
Gene names in square brackets are Swiss-Prot proteins with that EC number.